Possible Homo sapiens genes, matched automatically to the figure's text: MSH2, MSH6, ATRIP, TOPBP1, ATR
Possible Mus musculus genes, matched automatically to the figure's text: Msh2, Msh6, Atrip, Topbp1, Atr

Caption: RPA/9-1-1- and hMSH2-mediated ATR activation in DNA damage signaling. DNA damage signaling involving ATR activation may take two pathways, which are respectively initiated by RPA/9-1-1 and hMSH2. RPA/9-1-1 and hMSH2 separately recruit ATR/ATRIP to DNA damage sites for ATR activation, leading to the activation of Chk1 and Chk2, culminating in cell cycle arrest and apoptosis. TopBP1 is required for ATR activation by the RPA/9-1-1 pathway; however, its role in hMSH2-mediated ATR activation is unclear (dashed line).
Paper: hMSH2 Recruits ATR to DNA Damage Sites for Activation during DNA Damage-induced Apoptosis. Navjotsingh Pabla, et al. J Biol Chem. 2011 Mar 25;286(12):10411-10418. PMC3060494, F6
Pathway figure: RPA/9-1-1- and hMSH2-mediated ATR activation in DNA damage signaling
